EC 3.1.1.1: carboxylesterase (BRENDA) (part 7 of 22)
Reaction: a carboxylic ester + H2O = an alcohol + a carboxylate

Ejima, K.; Liu, J.; Oshima, Y.; Hirooka, K.; Shimanuki, S.; Yokota, Y.; Hemmi, H.; Nakayama, T.; Nishino, T. Molecular cloning and characterization of a thermostable carboxylesterase from an archaeon, Sulfolobus shibatae DSM5389: non-linear kinetic behavior of a hormone-sensitive lipase family enzyme (2004), J. Biosci. Bioeng., 98, 445-451.
Organisms: Saccharolobus shibatae, Saccharolobus shibatae DSM 5389
Protein: strain DSM5389, expression in Escherichia coli; DSM5389 [Saccharolobus shibatae, Saccharolobus shibatae DSM 5389]
Substrates and products: 4-nitrophenyl acetate + H2O -> 4-nitrophenol + acetate (15% of the activity with 4-nitrophenyl butyrate) [Saccharolobus shibatae, Saccharolobus shibatae DSM 5389]; 4-nitrophenyl butyrate + H2O -> 4-nitrophenol + butyrate [Saccharolobus shibatae, Saccharolobus shibatae DSM 5389]; 4-nitrophenyl palmitate + H2O -> 4-nitrophenol + palmitate [Saccharolobus shibatae]; 4-nitrophenyl pentanoate + H2O -> 4-nitrophenol + pentanoate (79% of the activity with 4-nitrophenyl butyrate) [Saccharolobus shibatae]; no substrate: tributyrin, triolein [Saccharolobus shibatae, Saccharolobus shibatae DSM 5389]; no hydrolysis of tributyrin and triolein [Saccharolobus shibatae, Saccharolobus shibatae DSM 5389]; p-nitrophenyl acetate + H2O -> p-nitrophenol + acetate (hydrolysis proceeds in linear manner, 15% of the reaction rate with p-nitrophenyl butyrate) [Saccharolobus shibatae, Saccharolobus shibatae DSM 5389]; p-nitrophenyl butanoate + H2O -> p-nitrophenol + butanoate [Saccharolobus shibatae]; p-nitrophenyl pentanoate + H2O -> p-nitrophenol + pentanoate (and substrates with longer acyl chains, hydrolysis proceeds in biophasic manner) [Saccharolobus shibatae]; p-nitrophenyl valerate + H2O -> p-nitrophenol + valeric acid (79% of the reaction rate with p-nitrophenyl butyrate) [Saccharolobus shibatae]
Inhibitors (-): HgCl2 (1 mM, 11% residual activity; 1 mM, 89% inhibition) [Saccharolobus shibatae]; not inhibitory: EDTA, CaCl2, MgCl2, CuCl2, CoCl2, FeCl2, MnCl2, N-bromosuccinimide, diethylpyrocarbonate [Saccharolobus shibatae]; phenylmethylsulfonyl fluoride (1 mM, 4% inhibition; 1 mM, 4% residual activity) [Saccharolobus shibatae]
KM: 0.01 mM for p-nitrophenyl butanoate [Saccharolobus shibatae]; 0.01 mM for 4-nitrophenyl butyrate (pH 7.2, 37°C) [Saccharolobus shibatae]; 0.013 mM for p-nitrophenyl acetate [Saccharolobus shibatae]; 0.013 mM for 4-nitrophenyl acetate (pH 7.2, 37°C) [Saccharolobus shibatae]; 0.039 mM for p-nitrophenyl valerate [Saccharolobus shibatae]; 0.039 mM for 4-nitrophenyl pentanoate (pH 7.2, 37°C) [Saccharolobus shibatae]
Subunits: dimer (and trimer, 2 *33000, calculated, 2 * 33000, SDS-PAGE) [Saccharolobus shibatae]; dimer (2 * 33000, enzyme exists as a mixture of dimeric and trimeric forms, SDS-PAGE) [Saccharolobus shibatae]; trimer (and drimer, 3 *33000, calculated, 3 * 33000, SDS-PAGE) [Saccharolobus shibatae]; trimer (3 * 33000, enzyme exists as a mixture of dimeric and trimeric forms, SDS-PAGE) [Saccharolobus shibatae]
Molecular weight: 33000 Da (and drimer, 3 *33000, calculated, 3 * 33000, SDS-PAGE) [Saccharolobus shibatae]; 33000 Da (and trimer, 2 *33000, calculated, 2 * 33000, SDS-PAGE) [Saccharolobus shibatae]; 33000 Da (2 * 33000, enzyme exists as a mixture of dimeric and trimeric forms, SDS-PAGE) [Saccharolobus shibatae]; 33000 Da (3 * 33000, enzyme exists as a mixture of dimeric and trimeric forms, SDS-PAGE) [Saccharolobus shibatae]; 64000 Da (dimer, gel filtration) [Saccharolobus shibatae]; 90000 Da (trimer, gel filtration) [Saccharolobus shibatae]
pH optimum: 7-8 [Saccharolobus shibatae]
pH range: 2.5 (30 min, 60% residual activity) [Saccharolobus shibatae]
pH stability: 2.5 (30 min, 60% residual activity) [Saccharolobus shibatae]; 2.5 (60°C, 30 min, enzyme retains 60% of its initial activity) [Saccharolobus shibatae]; 6-8 [Saccharolobus shibatae]
Thermal stability: 60 °C (60 min, pH 7.0, full activity) [Saccharolobus shibatae]; 90 °C (30 min, pH 7.0, more than 70% residual activity) [Saccharolobus shibatae]
Cloning: overexpression in Escherichia coli as a soluble catalytically active protein [Saccharolobus shibatae]
Purification: recombinant enzyme [Saccharolobus shibatae]
Names used: SshEstI esterase [Saccharolobus shibatae]

Mandrich, L.; Merone, L.; Pezzullo, M.; Cipolla, L.; Nicotra, F.; Rossi, M.; Manco, G. Role of the N terminus in enzyme activity, stability and specificity in thermophilic esterases belonging to the HSL family (2004), J. Mol. Biol., 345, 501-512.
Organisms: Alicyclobacillus acidocaldarius, Saccharolobus solfataricus, Saccharolobus solfataricus P2
Protein: isoform EST2 [Alicyclobacillus acidocaldarius]; est (Q97VU2) (isoform EST2) [Saccharolobus solfataricus]; est (Q97VU2) [Saccharolobus solfataricus P2]
Substrates and products: 4-nitrophenyl dodecanoate + H2O -> 4-nitrophenol + dodecanoate (activity with mutant enzyme expressed from the gene that has a deletion of about 60 residues at the N terminus) [Saccharolobus solfataricus, Saccharolobus solfataricus P2]; 4-nitrophenyl hexanoate + H2O -> 4-nitrophenol + hexanoate (activity with mutant enzyme expressed from the gene that has a deletion of about 60 residues at the N terminus) [Saccharolobus solfataricus, Saccharolobus solfataricus P2]; glyceryl tributyrate + H2O -> ? [Saccharolobus solfataricus, Alicyclobacillus acidocaldarius]; glyceryl tributyrate + H2O -> ? (activity with mutant enzyme expressed from the gene that has a deletion of about 60 residues at the N terminus) [Saccharolobus solfataricus, Saccharolobus solfataricus P2]; glyceryl tridecanoate + H2O -> ? (activity with mutant enzyme expressed from the gene that has a deletion of about 60 residues at the N terminus) [Saccharolobus solfataricus, Saccharolobus solfataricus P2]; glyceryl trihexanoate + H2O -> ? (activity with mutant enzyme expressed from the gene that has a deletion of about 60 residues at the N terminus) [Saccharolobus solfataricus]; glyceryl trioctanoate + H2O -> ? (activity with mutant enzyme expressed from the gene that has a deletion of about 60 residues at the N terminus) [Saccharolobus solfataricus]; glyceryl trioleate + H2O -> ? [Saccharolobus solfataricus, Alicyclobacillus acidocaldarius]; glyceryl trioleate + H2O -> ? (activity with mutant enzyme expressed from the gene that has a deletion of about 60 residues at the N terminus) [Saccharolobus solfataricus, Saccharolobus solfataricus P2]; p-nitrophenyl hexanoate + H2O -> p-nitrophenol + hexanoate [Saccharolobus solfataricus, Alicyclobacillus acidocaldarius]; S-methyl thiobutanoate + H2O -> methanol + thiobutanoate (activity with mutant enzyme expressed from the gene that has a deletion of about 60 residues at the N terminus) [Saccharolobus solfataricus]
KM: 0.05 mM for 4-nitrophenyl hexanoate (pH 7.1, 70°C, mutant enzyme expressed from the gene that has a deletion of about 60 residues at the N terminus) [Saccharolobus solfataricus]; 50 mM for p-nitrophenyl hexanoate (pH 7.1, 70°C) [Saccharolobus solfataricus]
kcat: 2.47 s-1 for p-nitrophenyl hexanoate (pH 7.1, 70°C) [Saccharolobus solfataricus]; 2.47 s-1 for 4-nitrophenyl hexanoate (pH 7.1, 70°C, mutant enzyme expressed from the gene that has a deletion of about 60 residues at the N terminus) [Saccharolobus solfataricus]; 5-15 s-1 for p-nitrophenyl hexanoate (pH 7.1, 50°C, wild-type lacking N-terminal 36 amino acids) [Alicyclobacillus acidocaldarius]; 508 s-1 for p-nitrophenyl hexanoate (pH 7.1, 50°C, mutant M211S/R215L lacking N-terminal 36 amino acids) [Alicyclobacillus acidocaldarius]; 2300 s-1 for p-nitrophenyl hexanoate (pH 7.1, 50°C, mutant M211S/R215L) [Alicyclobacillus acidocaldarius]; 4320 s-1 for p-nitrophenyl hexanoate (pH 7.1, 50°C, wild-type) [Alicyclobacillus acidocaldarius]
kcat/KM: 49.4 mM-1 s-1 for 4-nitrophenyl hexanoate (pH 7.1, 70°C, mutant enzyme expressed from the gene that has a deletion of about 60 residues at the N terminus) [Saccharolobus solfataricus]
Specific activity: 4.3 µmol/min/mg (pH 7.1, 70°C) [Saccharolobus solfataricus]; 4.3 µmol/min/mg (pH 7.1, 70°C, substrate: 4-nitrophenyl hexanoate, mutant enzyme expressed from the gene that has a deletion of about 60 residues at the N terminus) [Saccharolobus solfataricus]
Variants: M211S/R215L (about 50% decrease both in kcat- and in KM-value) [Alicyclobacillus acidocaldarius]; truncated version of wild-type and mutant M211S/R215L lacking N-terminal 36 amino acids. Both truncated enzymes show reduction of temperature optimum to 50°C but pH-optimum of 7.1 similar to wild-type [Alicyclobacillus acidocaldarius]
pH optimum: 7.1 (at 70°C) [Saccharolobus solfataricus]; 7.1 (wild-type and N-terminal deletion mutant) [Alicyclobacillus acidocaldarius]; 7.1 (substrate: 4-nitrophenyl hexanoate, mutant enzyme expressed from the gene that has a deletion of about 60 residues at the N terminus) [Saccharolobus solfataricus]
pH range: 4-10 (pH 4.0: about 40% of maximal activity, pH 10.0: aboutv 40% of maximal activity, mutant enzyme expressed from the gene that has a deletion of about 60 residues at the N terminus) [Saccharolobus solfataricus]
Temperature optimum: 50 °C (truncated wild-type and M211S/R215L mutant enzyme lacking N-terminal 36 amino acids) [Alicyclobacillus acidocaldarius]; 70 °C [Saccharolobus solfataricus]; 70 °C (wild-type) [Alicyclobacillus acidocaldarius]; 70 °C (substrate: 4-nitrophenyl hexanoate, mutant enzyme expressed from the gene that has a deletion of about 60 residues at the N terminus) [Saccharolobus solfataricus]
Temperature range: 60-75 °C (60°C: 55% of maximal activity, 75°C: about 35% of maximal activity, substrate: 4-nitrophenyl hexanoate, mutant enzyme expressed from the gene that has a deletion of about 60 residues at the N terminus) [Saccharolobus solfataricus]
Thermal stability: 70 °C (stable for more than 10 h) [Saccharolobus solfataricus]; 70 °C (wild-type, 3 h, no loss of activity, wild-type lacking N-terminal 36 amino acids, 70% residual activity, mutant M211S/R215L lacking N-terminal 36 amino acids, 30% residual activity) [Alicyclobacillus acidocaldarius]; 70 °C (stable for more than 10 h, mutant enzyme expressed from the gene that has a deletion of about 60 residues at the N terminus) [Saccharolobus solfataricus]
Cloning: the gene that has a deletion of about 60 residues at the N terminus(SSODELTAN) is expressed in Escherichia coli [Saccharolobus solfataricus]
Purification: mutant enzyme expressed from the gene that has a deletion of about 60 residues at the N terminus(SSODELTAN) [Saccharolobus solfataricus]
Names used: EST2 [Saccharolobus solfataricus]; esterase 2 [Saccharolobus solfataricus]; SSO2517 (locus name) [Saccharolobus solfataricus]

Droege, M.J.; Bos, R.; Boersma, Y.L.; Quax, W.J. Comparison and functional characterization of three homologous intracellular carboxylesterases of Bacillus subtilis (2005), J. Mol. Catal. B, 32, 261-270.
Organisms: Bacillus subtilis, Bacillus subtilis 168, Bacillus subtilis Thai I-8
Protein: isoform CesA, CesB; isoform NP [Bacillus subtilis]; isoform CesA, CesB [Bacillus subtilis 168]; isoform NP [Bacillus subtilis Thai I-8]
Substrates and products: (+)-1,2-O-isopropylidenglycerol caprylate + H2O -> (+)-1,2-O-isopropylidenglycerol + caprylate [Bacillus subtilis, Bacillus subtilis 168, Bacillus subtilis Thai I-8]; (+/-)-1,2-O-isopropylidenglycerol butanoate + H2O -> (+/-)-1,2-O-isopropylidenglycerol + butanoate [Bacillus subtilis, Bacillus subtilis 168, Bacillus subtilis Thai I-8]; (+/-)-1,2-O-isopropylidenglycerol butanoate + H2O -> (+/-)-1,2-O-isopropylidenglycerol + butanoate (no substrate for isoform CesB) [Bacillus subtilis, Bacillus subtilis 168, Bacillus subtilis Thai I-8]; (-)-1,2-O-isopropylidenglycerol caprylate + H2O -> (-)-1,2-O-isopropylidenglycerol + caprylate [Bacillus subtilis, Bacillus subtilis 168, Bacillus subtilis Thai I-8]; (-)-1,2-O-isopropylidenglycerol caprylate + H2O -> (-)-1,2-O-isopropylidenglycerol + caprylate (no substrate for isoform CesB) [Bacillus subtilis]; (R)-naproxen methyl ester + H2O -> (R)-naproxen + methanol [Bacillus subtilis]; (S)-naproxen methyl ester + H2O -> (S)-naproxen + methanol [Bacillus subtilis]; 2-naphthyl acetate + H2O -> 2-naphthol + acetate [Bacillus subtilis, Bacillus subtilis 168, Bacillus subtilis Thai I-8]; Rac-ibuprofen methyl ester + H2O -> Rac-ibuprofen + methanol [Bacillus subtilis]
Specific activity: 0.01 µmol/min/mg (isoform CesB, substrate beta-naphthylacetate, pH 7.5, 32°C) [Bacillus subtilis]; 0.03 µmol/min/mg (isoform Cesb, substrate (R)-naproxen methyl ester, pH 7.5, 32°C) [Bacillus subtilis]; 0.04 µmol/min/mg (isoform CesA, substrate (R)-naproxen methyl ester, pH 7.5, 32°C) [Bacillus subtilis]; 0.04 µmol/min/mg (substrate (R)-naproxen methyl ester, pH 7.5, 32°C) [Bacillus subtilis]; 0.08 µmol/min/mg (isoform CesA, substrate beta-naphthylacetate, pH 7.5, 32°C) [Bacillus subtilis]; 0.1 µmol/min/mg (substrate beta-naphthylacetate, pH 7.5, 32°C) [Bacillus subtilis]; 0.17 µmol/min/mg (isoform CesB, substrate (S)-naproxen methyl ester, pH 7.5, 32°C) [Bacillus subtilis]; 0.55 µmol/min/mg (isoform CesB, substrate Rac-ibuprofen methyl ester, pH 7.5, 32°C) [Bacillus subtilis]; 4.23 µmol/min/mg (isoform CesA, substrate (S)-naproxen methyl ester, pH 7.5, 32°C) [Bacillus subtilis]; 4.6 µmol/min/mg (substrate (S)-naproxen methyl ester, pH 7.5, 32°C) [Bacillus subtilis]; 20.9 µmol/min/mg (substrate Rac-ibuprofen methyl ester, pH 7.5, 32°C) [Bacillus subtilis]; 25.4 µmol/min/mg (isoform CesA, substrate Rac-ibuprofen methyl ester, pH 7.5, 32°C) [Bacillus subtilis]
Subunits: x * 34000, SDS-PAGE [Bacillus subtilis]; x * 34000, SDS-PAGE of both isoforms CesA and CesB [Bacillus subtilis]
Molecular weight: 34000 Da (x * 34000, SDS-PAGE) [Bacillus subtilis]; 34000 Da (x * 34000, SDS-PAGE of both isoforms CesA and CesB) [Bacillus subtilis]
pH optimum: 7.5 [Bacillus subtilis]; 7.5 (both CesA and CesB) [Bacillus subtilis]
pH range: 6 (inactive below) [Bacillus subtilis]
Temperature optimum: 30 °C [Bacillus subtilis]; 30 °C (isoform CesA) [Bacillus subtilis]; 40 °C (isoform CesB) [Bacillus subtilis]
Thermal stability: 50 °C (no enzymic activity above) [Bacillus subtilis]

Landowski, C.P.; Lorenzi, P.L.; Song, X.; Amidon, G.L. Nucleoside ester prodrug substrate specificity of liver carboxylesterase (2006), J. Pharmacol. Exp. Ther., 316, 572-580.
Organisms: Sus scrofa
Protein: isoenzyme carboxylase 1
Substrates and products: 3'-D-phenylalanyl-gemcitabine + H2O -> D-phenylalanine + gemcitabine; 3'-D-valyl-gemcitabine + H2O -> D-valine + gemcitabine; 3'-L-isoleucyl-gemcitabine + H2O -> L-isoleucine + gemcitabine; 3'-L-phenylalanyl-gemcitabine + H2O -> L-phenylalanine + gemcitabine; 3'-L-valyl-gemcitabine + H2O -> L-valine + gemcitabine; 4-nitrophenyl acetate + H2O -> 4-nitrophenol + acetate; 4-nitrophenyl butanoate + H2O -> 4-nitrophenol + butanoate; 5'-D-phenylalanyl-2-bromo-5,6-dichloro-1-(beta-D-ribofuranosyl)benzimidazole + H2O -> D-phenylalanine + 2-bromo-5,6-dichloro-1-(beta-D-ribofuranosyl)benzimidazole; 5'-D-phenylalanyl-gemcitabine + H2O -> D-phenylalanine + gemcitabine; 5'-D-valyl-gemcitabine + H2O -> D-valine + gemcitabine; 5'-L-isoleucyl-gemcitabine + H2O -> L-isoleucine + gemcitabine; 5'-L-phenylalanyl-2-bromo-5,6-dichloro-1-(beta-D-ribofuranosyl)benzimidazole + H2O -> L-phenylalanine + 2-bromo-5,6-dichloro-1-(beta-D-ribofuranosyl)benzimidazole; 5'-L-phenylalanyl-gemcitabine + H2O -> L-phenylalanine + gemcitabine; 5'-L-valyl-gemcitabine + H2O -> L-valine + gemcitabine; 5'-O-cinnamoyl-2'-deoxy-5-fluorouridine + H2O -> cinnamic acid + 2'-deoxy-5-fluorouridine; 5'-O-L-phenylalanyl-2'-deoxy-5-fluorouridine + H2O -> L-phenylalanine + 2'-deoxy-5-fluorouridine; irinotecan + H2O -> ?; L-phenylalanine butyl ester + H2O -> L-phenylalanine + butanol; L-phenylalanine ethyl ester + H2O -> L-phenylalanine + ethanol; enzyme shows high catalytic efficiency hydrolyzing prodrugs containing a phenylalanyl moiety, but is over 100fold less efficient with valyl or isoleucyl prodrugs; N-acetyl L-phenylalanine ethyl ester + H2O -> N-acetyl L-phenylalanine + ethanol
KM: 0.08 mM for L-phenylalanine butyl ester (pH 7.4, 37°C); 0.14 mM for 4-nitrophenyl butyrate (pH 7.4, 37°C); 0.17 mM for 5'-L-phenylalanyl-gemcitabine (pH 7.4, 37°C); 0.22 mM for 5'-D-phenylalanyl-gemcitabine (pH 7.4, 37°C); 0.4 mM for N-acetyl L-phenylalanine ethyl ester (pH 7.4, 37°C); 0.46 mM for 5'-L-phenylalanine-floxuridine (pH 7.4, 37°C); 0.51 mM for 3'-L-phenylalanyl-gemcitabine (pH 7.4, 37°C); 0.52 mM for 4-nitrophenyl acetate (pH 7.4, 37°C); 0.63 mM for 5'-cinnamic acid-floxuridine (pH 7.4, 37°C); 0.85 mM for 5'-L-isoleucyl-gemcitabine (pH 7.4, 37°C); 0.9 mM for 5'-D-phenylalanyl-BDCRB (pH 7.4, 37°C); 0.9 mM for 3'-L-valyl-gemcitabine (pH 7.4, 37°C); 0.91 mM for 5'-L-phenylalanyl-BDCRB (pH 7.4, 37°C); 0.94 mM for 3'-L-isoleucyl-gemcitabine (pH 7.4, 37°C); 0.96 mM for 5'-L-valyl-gemcitabine (pH 7.4, 37°C); 0.97 mM for 3'-D-phenylalanyl-gemcitabine (pH 7.4, 37°C); 1.16 mM for 5'-D-valyl-gemcitabine (pH 7.4, 37°C); 1.18 mM for L-phenylalanine ethyl ester (pH 7.4, 37°C); 1.43 mM for 3'-D-valyl-gemcitabine (pH 7.4, 37°C); 4.21 mM for irinotecan (pH 7.4, 37°C)
kcat: 0.008 s-1 for 5'-D-valyl-gemcitabine (pH 7.4, 37°C); 0.008 s-1 for 5'-L-valyl-gemcitabine (pH 7.4, 37°C); 0.01 s-1 for irinotecan (pH 7.4, 37°C); 0.08 s-1 for 3'-L-isoleucyl-gemcitabine (pH 7.4, 37°C); 0.08 s-1 for L-phenylalanine butyl ester (pH 7.4, 37°C); 0.11 s-1 for 3'-L-valyl-gemcitabine (pH 7.4, 37°C); 0.33 s-1 for 5'-L-isoleucyl-gemcitabine (pH 7.4, 37°C); 0.45 s-1 for N-acetyl L-phenylalanine ethyl ester (pH 7.4, 37°C); 0.55 s-1 for 5'-D-phenylalanyl-BDCRB (pH 7.4, 37°C); 0.62 s-1 for 5'-L-phenylalanine-floxuridine (pH 7.4, 37°C); 1.1 s-1 for 5'-L-phenylalanyl-gemcitabine (pH 7.4, 37°C); 1.1 s-1 for 5'-D-phenylalanyl-gemcitabine (pH 7.4, 37°C); 1.1 s-1 for 3'-D-valyl-gemcitabine (pH 7.4, 37°C); 1.38 s-1 for 5'-cinnamic acid-floxuridine (pH 7.4, 37°C); 6.1 s-1 for 3'-L-phenylalanyl-gemcitabine (pH 7.4, 37°C); 8 s-1 for 5'-L-phenylalanyl-BDCRB (pH 7.4, 37°C); 8.7 s-1 for 3'-D-phenylalanyl-gemcitabine (pH 7.4, 37°C); 20 s-1 for 4-nitrophenyl acetate (pH 7.4, 37°C); 27.4 s-1 for 4-nitrophenyl butyrate (pH 7.4, 37°C); 63.6 s-1 for L-phenylalanine ethyl ester (pH 7.4, 37°C)
Source tissue: liver

Cummins, I.; Edwards, R. Purification and cloning of an esterase from the weed black-grass (Alopecurus myosuroides), which bioactivates aryloxyphenoxypropionate herbicides (2004), Plant J., 39, 894-904.
Organisms: Alopecurus myosuroides
Protein: gdsh (Q6H8W7)
Substrates and products: butyl 2-(4-((5-(trifluoromethyl)pyridin-2-yl)oxy)phenoxy)propanoate + H2O -> 2-(4-((5-(trifluoromethyl)pyridin-2-yl)oxy)phenoxy)propanoic acid + butanol (i.e. fluazifop butyl); ethyl 2-(4-((6-chloro-1,3-benzothiazol-2-yl)oxy)phenoxy)propanoate + H2O -> 2-(4-((6-chloro-1,3-benzothiazol-2-yl)oxy)phenoxy)propanoic acid + ethanol (i.e. fenthiaprop ethyl); ethyl 2-(4-((6-chloro-1,3-benzoxazol-2-yl)oxy)phenoxy)propanoate + H2O -> 2-(4-((6-chloro-1,3-benzoxazol-2-yl)oxy)phenoxy)propanoic acid + ethanol (i.e. fenoxaprop ethyl); methyl 2-(4-(2,4-dichlorophenoxy)phenoxy)propanoate + H2O -> 2-(4-(2,4-dichlorophenoxy)phenoxy)propanoic acid + methanol (i.e. Diclofop methyl); substrate preference in decreasing order: clodinafop propargyl, fenoxaprop ethyl, fluazifop butyl, diclofop methyl, fenthioprop ethyl; naphthyl acetate + H2O -> naphthol + acetate; p-nitrophenyl acetate + H2O -> p-nitrophenol + acetate; prop-2-yn-1-yl 2-(4-((5-chloro-3-fluoropyridin-2-yl)oxy)phenoxy)propanoate + H2O -> 2-(4-((5-chloro-3-fluoropyridin-2-yl)oxy)phenoxy)propanoic acid + prop-2-yn-1-ol (i.e. clodinafop propargyl)
Inhibitors (-): FP-biotin; paraoxon; phenylmethylsulfonyl fluoride
Source tissue: leaf (of seedling)
Subunits: x * 40000, SDS-PAGE
Molecular weight: 40000 Da (x * 40000, SDS-PAGE); 41000 Da (gel filtration)
pI: 5 (isoelectric focusing)
Storage: 0°C, half-life 8 h, glacerol or thiol reductants do not stabilize

Kaiser, P.; Raina, C.; Parshad, R.; Johri, S.; Verma, V.; Andrabi, K.I.; Qazi, G.N. A novel esterase from Bacillus subtilis (RRL 1789): purification and characterization of the enzyme (2006), Protein Expr. Purif., 45, 262-268.
Organisms: Bacillus subtilis
Protein: strasin RRL 1789
Substrates and products: 4-nitrophenyl acetate + H2O -> 4-nitrophenol + acetate; 4-nitrophenyl butanoate + H2O -> 4-nitrophenol + butanoate; 4-nitrophenyl caproate + H2O -> 4-nitrophenol + caproate; 4-nitrophenyl caprylate + H2O -> 4-nitrophenol + caprylate; triacetin + H2O -> ?; tributyrin + H2O -> ?; tricaproin + H2O -> ? (poor substrate); tricaprylin + H2O -> ? (poor substrate)
Metals and ions: Ca2+ (about 20% stimulation)
Inhibitors (-): Ag+ (1 mM, complete inhibition); Fe3+ (partial); Hg2+ (1 mM, complete inhibition); Mn2+ (partial); not inhibitory: EDTA, EGTA, Li+, K+, NH4+, Mg2+, Triton X-100 at 0.1%, dimethylsulfoxide at 15%; phenylmethylsulfonyl fluoride (1 mM, complete inhibition); sodium dodecylsulfate (0.1% w/V, 10% residual activity); Zn2+ (1 mM, complete inhibition)
KM: 0.004 mM for 4-nitrophenyl butanoate (37°C); 0.008 mM for 4-nitrophenyl caproate (37°C); 0.017 mM for 4-nitrophenyl caprylate (37°C); 0.05 mM for 4-nitrophenyl acetate (37°C)
Specific activity: 944 µmol/min/mg (37°C)
Subunits: x * 52000, SDS-PAGE
Molecular weight: 52000 Da (x * 52000, SDS-PAGE)
pH optimum: 8
Temperature optimum: 37 °C
pH stability: 6-9
Thermal stability: 55 °C (1 h, 50% residual activity)
Names used: BSE

Zheng, Y.; Lan, W.; Qiao, C.; Mulchandani, A.; Chen, W. Decontamination of vegetables sprayed with organophosphate pesticides by organophosphorus hydrolase and carboxylesterase (B1) (2007), Appl. Biochem. Biotechnol., 136, 233-242.
Organisms: Culex sp.
Protein: isoform CaE B1
Cloning: simultaneous expression of carboxylesterase B1 and organophosphorus hydrolase EC 3.1.8.1 in Escherichia coli
Application: agriculture (simultaneous expression of carboxylesterase B1 and organophosphorus hydrolase EC 3.1.8.1 in Escherichia coli and use of vacuum dried cells for decontamination of vegetables sprayed with organophosphate pesticides. Activities of enzymes remain stable in dried cells for at least 5 months. Crude enzymes in 50 mM citrate-phosphate buffer are able to degrade 97% of the organophosphates sprayed on cabbage to virtually nontoxic products)

Elend, C.; Schmeisser, C.; Leggewie, C.; Babiak, P.; Carballeira, J.D.; Steele, H.L.; Reymond, J.; Jaeger, K.; Streit, W.R. Isolation and biochemical characterization of two novel metagenome-derived esterases (2006), Appl. Environ. Microbiol., 72, 3637-3645.
Organisms: unidentified, unidentified soil organism
Protein: enzyme EstA3, isolated from drinking water genome [unidentified]; enzyme EstCE1, isolated from soil metagenome [unidentified soil organism]
Substrates and products: (+)-menthylacetate + H2O -> (+)-menthol + acetate (enzyme is highly enantioselective for (+)-menthylacetate) [unidentified soil organism]; 7-[4-octylcarboxy-(3-hydroxy-3-methyl)-butyloxy]-coumarin + H2O -> ? [unidentified]; enzyme does not show beta-lactamase activity [unidentified, unidentified soil organism]; p-nitrophenyl butanoate + H2O -> p-nitrophenol + butanoate [unidentified, unidentified soil organism]; p-nitrophenyl caproate -> p-nitrophenol + caproate [unidentified, unidentified soil organism]; p-nitrophenyl decanoate -> p-nitrophenol + octanoate [unidentified soil organism]; p-nitrophenyl octanoate -> p-nitrophenol + octanoate [unidentified, unidentified soil organism]; p-nitrophenyl palmitate + H2O -> p-nitrophenol + palmitate [unidentified]; p-nitrophenyl valerate + H2O -> p-nitrophenol + valeric acid [unidentified, unidentified soil organism]; triacetin + H2O -> acetic acid + glycerol [unidentified, unidentified soil organism]; tributyrin + H2O -> butanoate + glycerol [unidentified, unidentified soil organism]; tripropionin + H2O -> propanoic acid + glycerol [unidentified, unidentified soil organism]; vinyl acetate + H2O -> vinyl alcohol + acetate [unidentified, unidentified soil organism]; vinyl butanoate + H2O -> vinyl alcohol + butanoate [unidentified, unidentified soil organism]; vinyl caproate + H2O -> vinyl alcohol + caproate [unidentified]; vinyl caprylate + H2O -> vinyl alcohol + caprylate [unidentified]; vinyl propionate + H2O -> vinyl alcohol + propionate [unidentified, unidentified soil organism]
Metals and ions: Ca2+ (slight activation) [unidentified soil organism]; Co2+ (33% activation) [unidentified]; Mg2+ (slight activation) [unidentified soil organism]
Activators (+): acetone (15% v/v, 128% of initial activity, 30% v/v, 155% of initial activity) [unidentified]; acetonitrile (15% v/v, 110% of initial activity, 30% v/v, 87% of initial activity) [unidentified]; dimethylformamide (15% v/v, 128% of initial activity, 30% v/v, 155% of initial activity) [unidentified]; EDTA (slight activation) [unidentified soil organism]; Isopropanol (15% v/v, 155% of initial activity, 30% v/v, 117% of initial activity) [unidentified]; methanol (15% v/v, 111% of initial activity, 30% v/v, 130% of initial activity) [unidentified]
Inhibitors (-): Ca2+ [unidentified]; Cu2+ [unidentified]; Cu2+ (strong) [unidentified soil organism]; EDTA [unidentified]; Mg2+ [unidentified]; Rb+ [unidentified]; sodium dodecylsulfate (0.1%, no effect during short-term incubation, complete inhibition after 60 min) [unidentified, unidentified soil organism]; Zn2+ [unidentified, unidentified soil organism]
Specific activity: 1 µmol/min/mg (substrate p-nitrophenyl octanoate, 45°C, pH 7.0) [unidentified soil organism]; 3.6 µmol/min/mg (substrate p-nitrophenyl octanoate, 45°C, pH 7.0) [unidentified]; 7.4 µmol/min/mg (substrate p-nitrophenyl caproate, 45°C, pH 7.0) [unidentified soil organism]; 13.3 µmol/min/mg (substrate vinyl acetate, 45°C, pH 7.0) [unidentified soil organism]; 13.3 µmol/min/mg (substrate vinyl propionate, 45°C, pH 7.0) [unidentified soil organism]; 16 µmol/min/mg (substrate vinyl butanoate, 45°C, pH 7.0) [unidentified soil organism]; 22.9 µmol/min/mg (substrate p-nitrophenyl valerate, 45°C, pH 7.0) [unidentified soil organism]; 26.7 µmol/min/mg (substrate triacetin, 45°C, pH 7.0) [unidentified soil organism]; 30.9 µmol/min/mg (substrate p-nitrophenyl decanoate, 45°C, pH 7.0) [unidentified soil organism]; 31.1 µmol/min/mg (substrate p-nitrophenyl butanoate, 45°C, pH 7.0) [unidentified soil organism]; 33.3 µmol/min/mg (substrate tripropionin, 45°C, pH 7.0) [unidentified soil organism]; 54.7 µmol/min/mg (substrate tributyrin, 45°C, pH 7.0) [unidentified soil organism]; 107.5 µmol/min/mg (substrate vinyl acetate, 45°C, pH 7.0) [unidentified]; 147.5 µmol/min/mg (substrate triacetin, 45°C, pH 7.0) [unidentified]; 167.5 µmol/min/mg (substrate tributyrin, 45°C, pH 7.0) [unidentified]; 380 µmol/min/mg (substrate vinyl propionate, 45°C, pH 7.0) [unidentified]; 387.5 µmol/min/mg (substrate vinyl butanoate, 45°C, pH 7.0) [unidentified]; 387.5 µmol/min/mg (substrate vinyl caproate, 45°C, pH 7.0) [unidentified]; 387.5 µmol/min/mg (substrate vinyl caprylate, 45°C, pH 7.0) [unidentified]; 425.7 µmol/min/mg (substrate p-nitrophenyl caproate, 45°C, pH 7.0) [unidentified]; 425.7 µmol/min/mg (substrate p-nitrophenyl valerate, 45°C, pH 7.0) [unidentified]; 513.6 µmol/min/mg (substrate p-nitrophenyl butanoate, 45°C, pH 7.0) [unidentified]
Variants: S61A (no catalytic activity at 20°C or 45°C) [unidentified]; S65A (no catalytic activity at 20°C or 45°C) [unidentified soil organism]
Subunits: multimer (x * 42000, SDS-PAGE, x * 43300, calculated, His-tagged protein) [unidentified]; multimer (x * 44000, SDS-PAGE, x * 42100, calculated, His-tagged protein) [unidentified soil organism]
Molecular weight: 42000 Da (x * 42000, SDS-PAGE, x * 43300, calculated, His-tagged protein) [unidentified]; 42100 Da (x * 44000, SDS-PAGE, x * 42100, calculated, His-tagged protein) [unidentified soil organism]; 43300 Da (x * 42000, SDS-PAGE, x * 43300, calculated, His-tagged protein) [unidentified]; 44000 Da (x * 44000, SDS-PAGE, x * 42100, calculated, His-tagged protein) [unidentified soil organism]; 260000 Da (gel filtration) [unidentified, unidentified soil organism]
pH optimum: 9 [unidentified]; 10 [unidentified soil organism]
pH range: 4 (no activity below) [unidentified]; 5 (no activity below) [unidentified soil organism]
Temperature optimum: 47 °C [unidentified soil organism]; 50 °C [unidentified]
Temperature range: 36-51 °C (at least 50% of maximum activity within this range) [unidentified soil organism]; 38-56 °C (at least 50% of maximum activity within this range) [unidentified]
pH stability: 1-2 (little loss of catalytic activity after incubation for up to 48 h) [unidentified, unidentified soil organism]
Thermal stability: 40 °C (60 min, stable) [unidentified, unidentified soil organism]; 45 °C (rapid inactivation when incubated for more than 60 min) [unidentified, unidentified soil organism]
Organic solvents: Acetone (15% v/v, 128% of initial activity, 30% v/v, 155% of initial activity) [unidentified]; Acetone (15% v/v, 14% of initial activity) [unidentified soil organism]; acetonitrile (15% v/v, 0% of initial activity) [unidentified soil organism]; acetonitrile (15% v/v, 110% of initial activity, 30% v/v, 87% of initial activity) [unidentified]; dimethyl sulfoxide (up to 15% v/V, enzyme retains full activity) [unidentified soil organism]; dimethyl sulfoxide (up to 30% v/V, enzyme retains full activity) [unidentified]; dimethylformamide (15% v/v, 128% of initial activity, 30% v/v, 155% of initial activity) [unidentified]; dimethylformamide (15% v/v, 34% of initial activity) [unidentified soil organism]; isopropanol (15% v/v, 155% of initial activity, 30% v/v, 117% of initial activity) [unidentified]; isopropanol (15% v/v, 75% of initial activity) [unidentified soil organism]; Methanol (15% v/v, 111% of initial activity, 30% v/v, 130% of initial activity) [unidentified]; Methanol (15% v/v, 90% of initial activity) [unidentified soil organism]
Cloning: expression in Escherichia coli [unidentified, unidentified soil organism]
Purification: recombinant enzyme [unidentified, unidentified soil organism]

Boettcher, D.; Bruesehaber, E.; Doderer, K.; Bornscheuer, U.T. Functional expression of the gamma-isoenzyme of pig liver carboxyl esterase in Escherichia coli (2007), Appl. Microbiol. Biotechnol., 73, 1282-1289.
Organisms: Sus scrofa
Protein: isoform gamma-rPLE
Substrates and products: ethyl caprylate + H2O -> ethanol + caprylate; methyl acetate -> methanol + acetate (poor substrate); p-nitrophenyl acetate + H2O -> p-nitrophenol + acetate; tributyrin + H2O -> butanoate + glycerol
KM: ratio of vmax to Km value is 0.0108 per min for enzyme purified from Escherichia coli, 0.109 per min for enzyme expressed in Pichia pastoris
Specific activity: 92 µmol/min/mg (pH 7.5)
Post-translational modification: glycoprotein (63000 Da, SDS-PAGE of glycosylated protein, 58000 Da, SDS-PAGE of non-glycosylated protein)
Subunits: trimer (3 * 63000, SDS-PAGE of glycosylated protein, 3 * 58000, SDS-PAGE of non-glycosylated protein. 3 * 61500, calculated)
Molecular weight: 58000 Da (3 * 63000, SDS-PAGE of glycosylated protein, 3 * 58000, SDS-PAGE of non-glycosylated protein. 3 * 61500, calculated); 61500 Da (3 * 63000, SDS-PAGE of glycosylated protein, 3 * 58000, SDS-PAGE of non-glycosylated protein. 3 * 61500, calculated); 63000 Da (3 * 63000, SDS-PAGE of glycosylated protein, 3 * 58000, SDS-PAGE of non-glycosylated protein. 3 * 61500, calculated); 175000 Da (gel filtration); 175000 Da (Ferguson analysis)
pH optimum: 6 (and higher pH optimum at 8.0); 8 (and lower pH optimum at 6.0)
Temperature optimum: 60 °C
Temperature range: 55-70 °C (more than 90% of maximum activity)
Cloning: His-tagged expression in Escherichia coli, with coexpresssion of chaperones GroEL and GroES. Expression in Pichia pastoris
Purification: recombinant protein

Kakugawa, S.; Fushinobu, S.; Wakagi, T.; Shoun, H. Characterization of a thermostable carboxylesterase from the hyperthermophilic bacterium Thermotoga maritima (2007), Appl. Microbiol. Biotechnol., 74, 585-591.
Organisms: Thermotoga maritima
Substrates and products: 4-nitrophenyl decanoate + H2O -> 4-nitrophenol + decanoate; p-nitrophenyl acetate + H2O -> p-nitrophenol + acetate; p-nitrophenyl butanoate + H2O -> p-nitrophenol + butanoate; p-nitrophenyl caprylate + H2O -> p-nitrophenol + caprylate; p-nitrophenyl decanoate -> p-nitrophenol + octanoate; p-nitrophenyl myristate + H2O -> p-nitrophenol + myristate; p-nitrophenyl palmitate + H2O -> p-nitrophenol + palmitate (50% of the activity with p-nitrophenyl decanoate); p-nitrophenyl stearate + H2O -> p-nitrophenol + stearate (50% of the activity with p-nitrophenyl decanoate)
Metals and ions: Ca2+ (5 mM, 236% of initial activity); Fe2+ (5 mM, 196% of initial activity); K+ (5 mM, 137% of initial activity); Mg2+ (5 mM, 214% of initial activity)
Inhibitors (-): 2-mercaptoethanol (94% residual activity); diethyl dicarbonate; EDTA (81% residual activity); EGTA (39% residual activity); Mn2+ (5 mM, 62% of initial activity); Ni2+ (5 mM, 67% of initial activity); O,O'-bis(2-aminoethyl)ethylenglycol-N,N,N',N'-tetraacetic acid; Phenylmethyl sulfonylfluoride (11% residual activity); phenylmethylsulfonyl fluoride; Zn2+ (5 mM, 41% of initial activity)
KM: 0.00031 mM for p-nitrophenyl decanoate (60°C, pH 7.5); 0.0021 mM for p-nitrophenyl myristate (60°C, pH 7.5); 0.0047 mM for p-nitrophenyl caprylate (60°C, pH 7.5); 0.243 mM for p-nitrophenyl butanoate (60°C, pH 7.5); 1.15 mM for p-nitrophenyl acetate (60°C, pH 7.5)
kcat: 4.9 s-1 for p-nitrophenyl myristate (60°C, pH 7.5); 10.8 s-1 for p-nitrophenyl decanoate (60°C, pH 7.5); 13 s-1 for p-nitrophenyl caprylate (60°C, pH 7.5); 14 s-1 for p-nitrophenyl butanoate (60°C, pH 7.5); 50 s-1 for p-nitrophenyl acetate (60°C, pH 7.5)
Subunits: x * 40000, SDS-PAGE, x * 39313, calculated, His-tagged protein
Molecular weight: 39313 Da (x * 40000, SDS-PAGE, x * 39313, calculated, His-tagged protein); 40000 Da (x * 40000, SDS-PAGE, x * 39313, calculated, His-tagged protein)
pH optimum: 6.5-7
Temperature optimum: 60 °C
Thermal stability: 60 °C (90 min, stable); 80 °C (30 min, 50% residual activity)
Organic solvents: dimethyl sulfoxide (5%, 146% of initial activity); dimethylformamide (5%, 99% of initial activity); dioxane (5%, 141% of initial activity)
Cloning: expression in Escherichia coli, with c-terminal His-tag and wizthout the N-terminal hydrophobic region
Purification: recombinant protein